multiple organisms: enzymatic reactions outside pathways, EC 7.1

Source: MetaCyc

Reactions:
- an electron-transfer quinol + 2 oxidized c-type cytochrome [out] => an electron-transfer quinone + 2 H+ + 2 reduced c-type cytochrome [out] (EC 7.1.1.8; RXN-15816)
   enzyme: quinol--cytochrome-c reductase, gene not recorded (protein NapC)
   enzyme: quinol—cytochrome-c reductase [Shewanella oneidensis], encoded by cymA (SO_4591)
- a menaquinol + 2 oxidized c-type cytochrome [out] => a menaquinone + 2 H+ [out] + 2 reduced c-type cytochrome [out] (EC 7.1.1.8; RXN-14107)
   enzyme: menaquinol:cytochrome c oxidoreductase [Bacillus subtilis], encoded by qcrA (BSU22560) + qcrB (BSU22550) + qcrC (BSU22540); cofactors: a Rieske [2Fe-2S] iron-sulfur cluster
- 2 menaquinol + 4 H+ + oxygen => 2 menaquinone + 4 H+ [out] + 2 H2O (EC 7.1.1.7; RXN-20993)
   enzyme: cytochrome bd menaquinol oxidase [Bacillus subtilis], encoded by cydB (BSU38750) + cydA (BSU38760)
- 8 H+ + oxygen + 2 menaquinol => 2 H2O + 2 menaquinone + 8 H+ [out] (EC 7.1.1.5; RXN-12164)
   enzyme: menaquinol oxidase [Bacillus subtilis], encoded by qoxD (BSU38140) + qoxC (BSU38150) + qoxB (BSU38160) + qoxA (BSU38170); cofactors: heme b
- H+ + ATP + H2O => 2 H+ [out] + ADP + phosphate (EC 7.1.2.1; 3.6.3.6-RXN)
   enzyme: vacuolar H+-ATPase, gene not recorded
   enzyme: plasma membrane H+-ATPase, gene not recorded
